Curated chemical-gene interactions, Comparative Toxicogenomics Database
Organism: Homo sapiens

The compound results in increased expression of protein:
- CD40, CD80, CD83, CD86 (PMID 15246609)

Compound: LW 50020 (MeSH C078795)
